# Putrescine-ornithine antiporter (potE, b0692, UniProt P0AAF1); also called Putrescine transport protein

Organism: Escherichia coli K-12 MG1655
Location: Cell inner membrane; Multi-pass membrane protein
General function: Involved in amino acid transmembrane transporter activity
Specific function: Probable putrescine-ornithine antiporter

## Metabolites
Hydrogen ion; Ornithine; Putrescine

## Gene Ontology
Component: cell part; integral to membrane; intrinsic to membrane; membrane; membrane part
Function: active transmembrane transporter activity; amine transmembrane transporter activity; amino acid transmembrane transporter activity; transmembrane transporter activity; transporter activity
Process: amine transport; amino acid transport; establishment of localization; transmembrane transport; transport

## References
PMID 9278503, PMID 15919996, PMID 16738553, PMID 1939141, PMID 8905232